Ortholog: E3 SUMO-protein ligase PIAS1
KEGG ortholog K04706
Symbol: PIAS1
EC: 2.3.2.-

## Pathways
* Ubiquitin mediated proteolysis (map04120)
* JAK-STAT signaling pathway (map04630)
* Hepatitis C (map05160)

## Functional classification
* KEGG Orthology (KO) > Brite Hierarchies > Protein families: genetic information processing > Ubiquitin system
* KEGG Orthology (KO) > Brite Hierarchies > Protein families: signaling and cellular processes > Cytoskeleton proteins
* Ubiquitin system > Ubiquitin ligases (E3) > UBL E3 ligases
* Cytoskeleton proteins > Eukaryotic cytoskeleton proteins > Septins > Septin associated proteins

## Genes in model organisms
* Homo sapiens (human): PIAS1
* Mus musculus (house mouse): Pias1
* Drosophila melanogaster (fruit fly): Su(var)2-10
* Caenorhabditis elegans (nematode): gei-17
* Saccharomyces cerevisiae (budding yeast): SIZ1
* Arabidopsis thaliana (thale cress): AT1G08910, AT5G41580
* Rattus norvegicus (rat): Pias1
* Danio rerio (zebrafish): pias1b, pias1a
* Schizosaccharomyces pombe (fission yeast): pli1
* Oryza sativa japonica (Japanese rice): 4340227

## Cross-references
* GO: 0019789 0050681 0061665

## References
* Kadare G et al. PIAS1-mediated sumoylation of focal adhesion kinase activates its autophosphorylation. J Biol Chem 278:47434-40 (2003) doi:10.1074/jbc.M308562200
* Liu B et al. Inhibition of Stat1-mediated gene activation by PIAS1. Proc Natl Acad Sci U S A 95:10626-31 (1998) PMID:9724754
